Text mining of the figure suggests these Homo sapiens genes: TAM, IRF5, PIR

Caption: (A) Schematic of preparing M1 macrophage membrane-coated nanoparticles (PIR@M); (B) Intratumor injection of PIR@M NPs stimulated the polarization of TAMs into the M1 subtype by activating the NF-κB signaling pathway and the IPF5 signaling pathway. After polarization into the M1 subtype, the secretion of inflammatory cytokines that induced tumor apoptosis can be increased, and the suppressed cytotoxic T lymphocytes can regain their function. Increasing cytotoxic T lymphocytes infiltration and inflammatory factors at the tumor can enhance the efficacy of cancer immunotherapy; (C, D) The ratio of tumor, spleen M1 type cells, and 1–6 were the saline groups, P@M, PI@M, Vc + PI@M, PR@M, and PIR@M groups. Reprinted with the permission from Ref. 134. Copyright © 2020 Wiley-VCH GmbH.
Paper: Cell membrane coated-nanoparticles for cancer immunotherapy. Yingping Zeng, et al. Acta Pharm Sin B. 2022 Aug;12(8):3233-3254. PMC9366230, F8
Pathway figure: Cell membrane coated-nanoparticles for cancer immunotherapy
